EC 2.5.1.112: adenylate dimethylallyltransferase (ADP/ATP-dependent) (BRENDA)
Synonyms: 2-isopentenyl-diphosphate:ADP/ATP DELTA2-isopentenyltransferase;, adenylate isopentenyltransferase, AIPT, ATP/ADP IPT, ATP/ADP isopentenyltransferase, cytokinin synthase, dimethylallyl diphosphate:ATP/ADP isopentenyltransferase, IPT, IPT1, IPT2, IPT3, IPT4, IPT5, IPT6, IPT7, IPT8, isopentenyl transferase 2, isopentenyltransferase
KEGG pathways: Biosynthesis of secondary metabolites; Zeatin biosynthesis
MetaCyc pathways: trans-zeatin biosynthesis
BRENDA pathways: mevalonate metabolism

Takei, K.; Dekishima, Y.; Eguchi, T.; Yamaya, T.; Sakakibara, H. A new method for enzymatic preparation of isopentenyladenine-type and trans-zeatin-type cytokinins with radioisotope-labeling (2003), J. Plant Res., 116, 259-263.
Organisms: Arabidopsis thaliana
Natural substrates and products: 4-hydroxy-3-methyl-2-(E)-butenyl diphosphate + ADP -> trans-zeatin riboside 5'-diphosphate + diphosphate; dimethylallyl diphosphate + ADP -> diphosphate + N6-(dimethylallyl)adenosine 5'-diphosphate
Cofactors: ADP
Cloning: expressed in Escherichia coli M15 cells
Names used: adenylate isopentenyltransferase; IPT; IPT7

Sakano, Y.; Okada, Y.; Matsunaga, A.; Suwama, T.; Kaneko, T.; Ito, K.; Noguchi, H.; Abe, I. Molecular cloning, expression, and characterization of adenylate isopentenyltransferase from hop (Humulus lupulus L.) (2004), Phytochemistry, 65, 2439-2446.
Organisms: Humulus lupulus
Natural substrates and products: dimethylallyl diphosphate + ADP -> diphosphate + N6-(dimethylallyl)adenosine 5'-diphosphate; dimethylallyl diphosphate + ATP -> diphosphate + N6-(dimethylallyl)adenosine 5'-triphosphate (ATP is the best cosubstrate)
Substrates and products: dimethylallyl diphosphate + AMP -> diphosphate + N6-(dimethylallyl)adenosine phosphate (low activity with AMP); GMP, IMP, CMP, and UMP are not accepted as a substrate
Cofactors: ADP (preferred ligand over AMP); ATP (preferred ligand over AMP)
KM: 0.0162 mM for ATP (in 100 mM Tris-HCl buffer, pH 8.0, containing 50 mM KCl, 10 mM MgCl2, 1 mg/ml bovine serum albumin, 1 mM dithiothreitol, at 25°C); 0.0193 mM for ADP (in 100 mM Tris-HCl buffer, pH 8.0, containing 50 mM KCl, 10 mM MgCl2, 1 mg/ml bovine serum albumin, 1 mM dithiothreitol, at 25°C); 0.0195 mM for dimethylallyl diphosphate (in 100 mM Tris-HCl buffer, pH 8.0, containing 50 mM KCl, 10 mM MgCl2, 1 mg/ml bovine serum albumin, 1 mM dithiothreitol, at 25°C); 0.759 mM for AMP (in 100 mM Tris-HCl buffer, pH 8.0, containing 50 mM KCl, 10 mM MgCl2, 1 mg/ml bovine serum albumin, 1 mM dithiothreitol, at 25°C)
kcat: 0.008 s-1 for AMP (in 100 mM Tris-HCl buffer, pH 8.0, containing 50 mM KCl, 10 mM MgCl2, 1 mg/ml bovine serum albumin, 1 mM dithiothreitol, at 25°C); 0.022 s-1 for ATP (in 100 mM Tris-HCl buffer, pH 8.0, containing 50 mM KCl, 10 mM MgCl2, 1 mg/ml bovine serum albumin, 1 mM dithiothreitol, at 25°C); 0.024 s-1 for ADP (in 100 mM TrisHCl buffer, pH 8.0, containing 50 mM KCl, 10 mM MgCl2, 1 mg/ml bovine serum albumin, 1 mM dithiothreitol, at 25°C); 0.027 s-1 for dimethylallyl diphosphate (in 100 mM Tris-HCl buffer, pH 8.0, containing 50 mM KCl, 10 mM MgCl2, 1 mg/ml bovine serum albumin, 1 mM dithiothreitol, at 25°C)
kcat/KM: 0.0109 mM-1 s-1 for AMP (in 100 mM Tris-HCl buffer, pH 8.0, containing 50 mM KCl, 10 mM MgCl2, 1 mg/ml bovine serum albumin, 1 mM dithiothreitol, at 25°C); 1.238 mM-1 s-1 for ADP (in 100 mM Tris-HCl buffer, pH 8.0, containing 50 mM KCl, 10 mM MgCl2, 1 mg/ml bovine serum albumin, 1 mM dithiothreitol, at 25°C); 1.34 mM-1 s-1 for ATP (in 100 mM Tris-HCl buffer, pH 8.0, containing 50 mM KCl, 10 mM MgCl2, 1 mg/ml bovine serum albumin, 1 mM dithiothreitol, at 25°C); 1.397 mM-1 s-1 for dimethylallyl diphosphate (in 100 mM Tris-HCl buffer, pH 8.0, containing 50 mM KCl, 10 mM MgCl2, 1 mg/ml bovine serum albumin, 1 mM dithiothreitol, at 25°C)
Source tissue: cone; leaf; root; stem
Subunits: x * 37000, SDS-PAGE; x * 36693, calculated from amino acid sequence
Molecular weight: 36693 Da (x * 36693, calculated from amino acid sequence); 37000 Da (x * 37000, SDS-PAGE)
Cloning: expressed in Escherichia coli M15[pREP4] cells
Purification: Ni-chelate affinity column chromatography
Names used: adenylate isopentenyltransferase; AIPT

Kakimoto, T. Identification of plant cytokinin biosynthetic enzymes as dimethylallyl diphosphate:ATP/ADP isopentenyltransferases (2001), Plant Cell Physiol., 42, 677-685.
Organisms: Arabidopsis thaliana
Natural substrates and products: dimethylallyl diphosphate + ADP -> diphosphate + N6-(dimethylallyl)adenosine 5'-diphosphate; dimethylallyl diphosphate + ATP -> diphosphate + N6-(dimethylallyl)adenosine 5'-triphosphate (highest activity with ATP)
Substrates and products: no activity with AMP and tRNA
Cofactors: ADP; ATP
KM: 0.0065 mM for dimethylallyl diphosphate (in 25 mM Tris-HCl, pH 7.5, 10 mM MgCl2+, 5 mM 2-mercaptoethanol at 24°C); 0.018 mM for ATP (in 25 mM Tris-HCl, pH 7.5, 10 mM MgCl2+, 5 mM 2-mercaptoethanol at 24°C)
Source tissue: callus
Cloning: expressed in Escherichia coli AD494(DE3)pLysS cells
Purification: Ni-NTA agarose column chromatography
Names used: dimethylallyl diphosphate:ATP/ADP isopentenyltransferase; IPT4

Miyawaki, K.; Matsumoto-Kitano, M.; Kakimoto, T. Expression of cytokinin biosynthetic isopentenyltransferase genes in Arabidopsis: tissue specificity and regulation by auxin, cytokinin, and nitrate (2004), Plant J., 37, 128-138.
Organisms: Arabidopsis thaliana
Protein: IPT3 (Q93WC9), IPT7 (Q94ID1), IPT5 (Q94ID2), IPT1 (Q94ID3), IPT6 (Q9C6L1), IPT8 (Q9LJL4), IPT4 (Q9SB60) (IPT3 (Q93WC9): ecotype WS; IPT7 (Q94ID1): ecotype WS; IPT5 (Q94ID2): ecotype WS; IPT1 (Q94ID3): ecotype WS; IPT6 (Q9C6L1): ecotype WS; IPT8 (Q9LJL4): ecotype WS; IPT4 (Q9SB60): ecotype WS)
Natural substrates and products: dimethylallyl diphosphate + ADP -> diphosphate + N6-(dimethylallyl)adenosine 5'-diphosphate; dimethylallyl diphosphate + ATP -> diphosphate + N6-(dimethylallyl)adenosine 5'-triphosphate
Cofactors: ADP; ATP
Expression: down-regulated (isoform IPT1 is down-regulated by the cytokinin 4-(indol-3-yl)butyric acid within 4 h); down-regulated (isoform IPT3 is down-regulated by the cytokinin 4-(indol-3-yl)butyric acid within 4 h); down-regulated (isoform IPT5 is down-regulated by the cytokinin 4-(indol-3-yl)butyric acid within 4 h); down-regulated (isoform IPT7 is down-regulated by the cytokinin 4-(indol-3-yl)butyric acid within 4 h); up-regulated (isoform IPT3 is rapidly induced by 1 h treatment with nitrate); up-regulated (isoform IPT5 is up-regulated by 4,4'-isopropylidenediphenol (bisphenol A) treatment for 4 h); up-regulated (isoform IPT7 is up-regulated by 4,4'-isopropylidenediphenol (bisphenol A) treatment for 4 h)
Source tissue: bud; endosperm (predominant expression of isoform IPT4); endosperm (predominant expression of isoform IPT8); flower; leaf (predominant expression of isoform IPT1); leaf (predominant expression of isoform IPT7); phloem (expression of isoform IPT3); plant ovule (predominant expression of isoform IPT1); pollen (predominant expression of isoform IPT7); root (predominant expression of isoform IPT1); root (predominant expression of isoform IPT5); root (predominant expression of isoform IPT7); seed (immature seed, predominant expression of isoform IPT1); seed (immature seed, predominant expression of isoform IPT4); seed (immature seed, predominant expression of isoform IPT8); silique; stem; xylem
Names used: adenylate isopentenyltransferase; ATP/ADP isopentenyltransferase; IPT; IPT1 (isoform); IPT3 (isoform); IPT4 (isoform); IPT5 (isoform); IPT6 (isoform); IPT7 (isoform); IPT8 (isoform)

Abe, I.; Tanaka, H.; Abe, T.; Noguchi, H. Enzymatic formation of unnatural cytokinin analogs by adenylate isopentenyltransferase from mulberry (2007), Biochem. Biophys. Res. Commun., 355, 795-800.
Organisms: Morus alba
Protein: AIPT (Q08ET4)
Natural substrates and products: dimethylallyl diphosphate + ADP -> diphosphate + N6-(dimethylallyl)adenosine 5'-diphosphate (100% activity); dimethylallyl diphosphate + AMP -> diphosphate + N6-(dimethylallyl)adenosine phosphate (6.6% activity compared to ADP); dimethylallyl diphosphate + ATP -> diphosphate + N6-(dimethylallyl)adenosine 5'-triphosphate (82% activity compared to ADP)
Substrates and products: 4-hydroxy-3-methyl-2-(E)-butenyl diphosphate + ADP -> trans-zeatin riboside 5'-diphosphate + diphosphate (2.2% activity compared to dimethylallyl diphosphate and ADP); 4-hydroxy-3-methyl-2-(E)-butenyl diphosphate + ATP -> trans-zeatin riboside 5'-triphosphate + diphosphate (1.4% activity compared to dimethylallyl diphosphate and ADP); dimethylallyl diphosphate + CDP -> ? (30% activity compared to ADP); dimethylallyl diphosphate + dADP -> ? (50% activity compared to ADP); dimethylallyl diphosphate + dATP -> ? (36% activity compared to ADP); dimethylallyl diphosphate + GDP -> ? (6.4% activity compared to ADP); geranyl diphosphate + ADP -> ? (1.2% activity compared to dimethylallyl diphosphate and ADP); isopentenyl diphosphate + ADP -> ? (0.3% activity compared to dimethylallyl diphosphate and ADP); no activity with farnesyl diphosphate, dAMP, CMP, GMP, IMP, IDP, UMP, UDP, FAD and NADH
Cofactors: ADP (preferred cofactor); ATP
Metals and ions: Mg2+ (the enzyme is dependent on presence of divalent cation, and addition of 2 mM MnCl2 is 1.3times more effective than that of 10 mM MgCl2); Mn2+ (the enzyme is dependent on presence of divalent cation, and addition of 2 mM MnCl2 is 1.3times more effective than that of 10 mM MgCl2)
KM: 0.0374 mM for dimethylallyl diphosphate (in 100 mM Tris-HCl buffer, pH 7.0, containing 50 mM KCl, 2 mM MnCl2, 1 mg/ml bovine serum albumin, and 1 mM dithiohtreitol, at 25°C); 0.0682 mM for ADP (in 100 mM Tris-HCl buffer, pH 7.0, containing 50 mM KCl, 2 mM MnCl2, 1 mg/ml bovine serum albumin, and 1 mM dithiohtreitol, at 25°C)
kcat: 0.024 s-1 for ADP (in 100 mM Tris-HCl buffer, pH 7.0, containing 50 mM KCl, 2 mM MnCl2, 1 mg/ml bovine serum albumin, and 1 mM dithiohtreitol, at 25°C); 0.035 s-1 for dimethylallyl diphosphate (in 100 mM Tris-HCl buffer, pH 7.0, containing 50 mM KCl, 2 mM MnCl2, 1 mg/ml bovine serum albumin, and 1 mM dithiohtreitol, at 25°C)
kcat/KM: 0.344 mM-1 s-1 for ADP (in 100 mM Tris-HCl buffer, pH 7.0, containing 50 mM KCl, 2 mM MnCl2, 1 mg/ml bovine serum albumin, and 1 mM dithiohtreitol, at 25°C); 0.921 mM-1 s-1 for dimethylallyl diphosphate (in 100 mM Tris-HCl buffer, pH 7.0, containing 50 mM KCl, 2 mM MnCl2, 1 mg/ml bovine serum albumin, and 1 mM dithiohtreitol, at 25°C)
Source tissue: leaf
Variants: D49A (the mutant almost completely loses the enzyme activity for the prenyl transfer from dimethylallyl diphosphate to ADP); F120A (the mutant almost completely loses the enzyme activity for the prenyl transfer from dimethylallyl diphosphate to ADP); F157A (the mutant almost completely loses the enzyme activity for the prenyl transfer from dimethylallyl diphosphate to ADP); F93A (the mutant almost completely loses the enzyme activity for the prenyl transfer from dimethylallyl diphosphate to ADP); Q255A (the mutant almost completely loses the enzyme activity for the prenyl transfer from dimethylallyl diphosphate to ADP); W159A (the mutant almost completely loses the enzyme activity for the prenyl transfer from dimethylallyl diphosphate to ADP); Y153A (the mutant almost completely loses the enzyme activity for the prenyl transfer from dimethylallyl diphosphate to ADP); Y170A (the mutant almost completely loses the enzyme activity for the prenyl transfer from dimethylallyl diphosphate to ADP); Y170A (the mutant retains 84% of wild type activity); Y217A (the mutant almost completely loses the enzyme activity for the prenyl transfer from dimethylallyl diphosphate to ADP); Y54A (the mutant almost completely loses the enzyme activity for the prenyl transfer from dimethylallyl diphosphate to ADP)
Subunits: x * 35810, calculated from amino acid sequence
Molecular weight: 35810 Da (x * 35810, calculated from amino acid sequence)
pH optimum: 6-7
Cloning: expressed in Escherichia coli BL21(DE3)pLysS cells
Purification: Ni-chelate affinity column chromatography
Names used: adenylate isopentenyltransferase; AIPT

Miyawaki, K.; Tarkowski, P.; Matsumoto-Kitano, M.; Kato, T.; Sato, S.; Tarkowska, D.; Tabata, S.; Sandberg, G.; Kakimoto, T. Roles of Arabidopsis ATP/ADP isopentenyltransferases and tRNA isopentenyltransferases in cytokinin biosynthesis (2006), Proc. Natl. Acad. Sci. USA, 103, 16598-16603.
Organisms: Arabidopsis thaliana
Protein: IPT3 (Q93WC9), IPT7 (Q94ID1), IPT5 (Q94ID2), IPT1 (Q94ID3), IPT6 (Q9C6L1), IPT8 (Q9LJL4), IPT4 (Q9SB60)
Natural substrates and products: dimethylallyl diphosphate + ADP -> diphosphate + N6-(dimethylallyl)adenosine 5'-diphosphate; dimethylallyl diphosphate + ATP -> diphosphate + N6-(dimethylallyl)adenosine 5'-triphosphate
Cofactors: ADP; ATP
Function: malfunction (the ipt1357 quadruple mutant possesses severely decreased levels of isopentenyladenine and trans-zeatin , and their corresponding ribosides, ribotides, and glucosides, and is retarded in its growth. In contrast, these mutants possess increased levels of cis-zeatin-type cytokinins); metabolism (the enzyme isoforms are responsible for the bulk of isopentenyladenine- and trans-zeatin-type cytokinin synthesis)
Names used: ATP/ADP IPT; ATP/ADP isopentenyltransferase; IPT1 (isoform); IPT3 (isoform); IPT4 (isoform); IPT5 (isoform); IPT6 (isoform); IPT7 (isoform); IPT8 (isoform)

Brugiere, N.; Humbert, S.; Rizzo, N.; Bohn, J.; Habben, J.E. A member of the maize isopentenyl transferase gene family, Zea mays isopentenyl transferase 2 (ZmIPT2), encodes a cytokinin biosynthetic enzyme expressed during kernel development. Cytokinin biosynthesis in maize (2008), Plant Mol. Biol., 67, 215-229.
Organisms: Zea mays
Protein: cultivar B73
Natural substrates and products: dimethylallyl diphosphate + ADP -> diphosphate + N6-(dimethylallyl)adenosine 5'-diphosphate; dimethylallyl diphosphate + AMP -> diphosphate + N6-(dimethylallyl)adenosine phosphate (low efficiency); dimethylallyl diphosphate + ATP -> diphosphate + N6-(dimethylallyl)adenosine 5'-triphosphate; 1-hydroxy-2-methyl-2-buten-4-yl 4-diphosphate is not a substrate
Cofactors: ADP (the enzyme preferentially uses ADP and ATP over AMP); ATP (the enzyme preferentially uses ADP and ATP over AMP)
Function: physiological function (the enzyme is expressed during kernel development)
Expression: up-regulated (enzyme expression is developmentally regulated in kernel tissues and coincides with cytokinin accumulation. The expression gradually increases from 6 to 8 days after pollination (DAP), peaks at 8 DAP, and decreases gradually until 14 DAP before increasing again at later stages (15-34 DAP))
Source tissue: embryo; endosperm; kernel (strong expression in developing kernel)
Cloning: expressed in Escherichia coli BL21-Star cells
Purification: Talon metal affinity column chromatography
Names used: IPT2; isopentenyl transferase 2

Chu, H.M.; Ko, T.P.; Wang, A.H. Crystal structure and substrate specificity of plant adenylate isopentenyltransferase from Humulus lupulus: distinctive binding affinity for purine and pyrimidine nucleotides (2010), Nucleic Acids Res., 38, 1738-1748.
Organisms: Humulus lupulus
Protein: AIPT (Q5GHF7)
Natural substrates and products: dimethylallyl diphosphate + ADP -> diphosphate + N6-(dimethylallyl)adenosine 5'-diphosphate; dimethylallyl diphosphate + ATP -> diphosphate + N6-(dimethylallyl)adenosine 5'-triphosphate (the enzme favors ATP as its ligand)
Substrates and products: dimethylallyl diphosphate + CTP -> ?; dimethylallyl diphosphate + dATP -> ? (the enzyme shows preference for dATP over ADP and 80% activity with dATP compared to ATP); dimethylallyl diphosphate + GTP -> ?; dimethylallyl diphosphate + UTP -> ?
Cofactors: ADP; ATP
KM: 0.0162 mM for ATP (in HEPES (20mM, pH 7.0; 150 mM NaCl, 3 mM dithiothreitol), at 25°C); 0.0193 mM for ADP (in HEPES (20mM, pH 7.0; 150 mM NaCl, 3 mM dithiothreitol), at 25°C)
Crystal structure: in complex with ATP, sitting drop vapor diffusion method, using 0.2 M ammonium tartrate and 20% (w/v) PEG 3350
Cloning: expressed in Escherichia coli BL21(DE3) cells
Purification: Ni-NTA resin column chromatography and Mono Q column chromatography
Names used: adenylate isopentenyltransferase; AIPT

Chu, H.M.; Chen, F.Y.; Ko, T.P.; Wang, A.H. Binding and catalysis of Humulus lupulus adenylate isopentenyltransferase for the synthesis of isopentenylated diadenosine polyphosphates (2010), FEBS Lett., 584, 4083-4088.
Organisms: Humulus lupulus
Natural substrates and products: dimethylallyl diphosphate + ADP -> diphosphate + N6-(dimethylallyl)adenosine 5'-diphosphate; dimethylallyl diphosphate + ATP -> diphosphate + N6-(dimethylallyl)adenosine 5'-triphosphate
Substrates and products: dimethylallyl diphosphate + ATP -> diphosphate + N6-(dimethylallyl)adenosine 5'-triphosphate (ATP is the best cosubstrate); dimethylallyl diphosphate + diadenosine hexaphosphate -> ?; dimethylallyl diphosphate + diadenosine pentaphosphate -> ? (diadenosine pentaphosphate exhibits the highest binding affinity); dimethylallyl diphosphate + diadenosine tetraphosphate -> ?; dimethylallyl diphosphate + diadenosine triphosphate -> ? (diadenosine pentaphosphate exhibits the lowest binding affinity and specific activity compared to ATP); no activity with NAD+, NADP+ or FAD
Cofactors: ADP; ATP
Function: metabolism (the isopentenyltransferase reaction is the key rate-limiting step in cytokinin biosynthesis)
Cloning: expressed in Escherichia coli BL21(DE3) cells
Names used: adenylate isopentenyltransferase; IPT

Cheng, Z.; Wang, L.; Sun, W.; Zhang, Y.; Zhou, C.; Su, Y.; Li, W.; Sun, T.; Zhao, X.; Li, X.; Cheng, Y.; Zhao, Y.; Xie, Q.; Zhang, X. Pattern of auxin and cytokinin responses for shoot meristem induction results from the regulation of cytokinin biosynthesis by AUXIN RESPONSE FACTOR3 (2013), Plant Physiol., 161, 240-251.
Organisms: Arabidopsis thaliana
Protein: IPT5 (Q94ID2) (isoform IPT5)
Function: physiological function (interference of auxin distribution disrupts the cytokinin response and ATP/ADP isopentenyltransferase IPT5 expression, affecting stem cell initiation and meristem formation. Auxin response factor ARF3 mediates the auxin response during de novo organ regeneration. Mutations in ARF3 cause ectopic cytokinin biosynthesis via the misexpression of IPT5, and this disrupts organ regeneration. ARF3 directly binds to the promoter of IPT5 and negatively regulates IPT5 expression)
Expression: auxin response factor ARF3 directly binds to the promoter of IPT5 and negatively regulates IPT5 expression
Names used: IPT5

Min-ji, Li.; Qin-ping, W.; Fu-tian, P.; Wen, Y.; Jing-jing, L.; Yong-fei, Z. Identification and characterization of ATP/ADP isopentenyltransferases (ATP/ADP PpIPTs) genes in peach (2018), J. Plant Growth Regul., 38, 416-430 .
Organisms: Prunus persica
Natural substrates and products: dimethylallyl diphosphate + ADP -> diphosphate + N6-(dimethylallyl)adenosine 5'-diphosphate; dimethylallyl diphosphate + ATP -> diphosphate + N6-(dimethylallyl)adenosine 5'-triphosphate
Function: physiological function (isoform IPT5 in seed is the key gene for cytokinin biosynthesis during early fruit development. Isoform IPT3 is the primary nitrate-response gene in peach roots)
Expression: down-regulated (enzyme expression levels decrease significantly in pulp within 2 weeks after flowering and remain low); up-regulated (isoform IPT3 is upregulated within 2 h after the application of tungstate, methionine sulfoximine or nitrate to N-deprived peach seedlings, and the increase is resistant to pre-treatment of a specific nitrate metabolism inhibitor. Isoform IPT5 in seed increases significantly within 2 weeks after flowering. The enzyme expression also increases significantly during later fruit development in seed)
Source tissue: axillary bud; flower; leaf (highest expression of isoforms IPT3 and IPT7); pulp; root (highest expression of isoform IPT1); seed (highest expression of isoform IPT5); stem
Names used: ATP/ADP IPT; ATP/ADP isopentenyltransferase; IPT1 (isoform); IPT3 (isoform); IPT5 (isoform); IPT7 (isoform)

Li, M.; Wei, Q.; Xiao, Y.; Peng, F. The effect of auxin and strigolactone on ATP/ADP isopentenyltransferase expression and the regulation of apical dominance in peach (2018), Plant Cell Rep., 37, 1693-1705 .
Organisms: Prunus persica
Natural substrates and products: dimethylallyl diphosphate + ADP -> diphosphate + N6-(dimethylallyl)adenosine 5'-diphosphate; dimethylallyl diphosphate + ATP -> diphosphate + N6-(dimethylallyl)adenosine 5'-triphosphate
Function: physiological function (enzyme genes in nodal stems are key genes for cytokinin biosynthesis, as they promote the outgrowth of axillary buds)
Expression: up-regulated (after decapitation, the expression levels of IPT1, IPT3, and IPT5a in nodal stems sharply increase)
Source tissue: stem node
Names used: ATP/ADP IPT; ATP/ADP isopentenyltransferase; IPT1 (isoform); IPT3 (isoform); IPT5a (isoform); IPT5b (isoform)